Organism: Homo sapiens
Source: TRRUST v2
Content: regulatory links found by sentence-based text mining and checked by hand

Activated targets (9):
- BEST1 (bestrophin 1): PMID 18849347, 20530484
- IL6 (interleukin 6): PMID 21047732
- CDC25C (cell division cycle 25C): PMID 21047732
- RBP3 (retinol binding protein 3): PMID 10354480, 10372988, 18628516
- AURKA (aurora kinase A): PMID 21047732
- PAX6 (paired box 6): PMID 22085933
- IGF1 (insulin like growth factor 1): PMID 21047732
- TYR (tyrosinase): PMID 22259223
- CCNG2 (cyclin G2): PMID 21047732

Targets, direction not stated (3):
- HESX1 (HESX homeobox 1): PMID 18628516
- POU1F1 (POU class 1 homeobox 1): PMID 18628516
- DCT (dopachrome tautomerase): PMID 12559959

Transcription factor: OTX2 (orthodenticle homeobox 2)
